Jeffries-Lakhani neurodevelopmental syndrome
KEGG disease H02818
Category: Congenital malformation

Jeffries-Lakhani neurodevelopmental syndrome (JELANS) is an autosomal recessive multisystem syndrome characterized by developmental delay, early-onset epilepsy, and hypotonia. Some patients display cardiac arrhythmias and recurrent infections. It has been reported that mutations in CRELD1 cause this syndrome. CRELD1 is a ubiquitously expressed transmembrane protein that is critically required for embryonic heart development. CRELD1 has additionally been shown to have a role in the immune system. During development, CRELD1 displays prominent expression in the developing brain, heart, branchial arches, and limb buds, and in adult tissues, there is high expression in the brain, heart, and skeletal muscle, suggesting other potentially important functional roles.

## Genes
  CRELD1 (CRELD disulfide isomerase 1)

## Classification
  Human diseases in ICD-11 classification > 20 Developmental anomalies > LD90  Conditions with disorders of intellectual development as a relevant clinical feature

## Cross-references
  ICD-11: LD90.Y
  OMIM: 620771

## References
  Jeffries L et al. Biallelic CRELD1 variants cause a multisystem syndrome, including neurodevelopmental phenotypes, cardiac dysrhythmias, and frequent infections. Genet Med 26:101023 (2024) doi:10.1016/j.gim.2023.101023
